SLC2A10 (Homo sapiens): relations recorded in Recon X
These relations were computed from reaction records, so a cited paper may support only one of the underlying steps.

SLC2A10 catalyses a step that follows the step catalysed by AKR1A1 [PMID 1701966, 2182619, 3103217, 3170580, 3399500, 3839598 and 13 more]; AKR1B1 [PMID 1701966, 2182619, 3103217, 3170580, 3399500, 3839598 and 13 more]; AMY1A [PMID 385176, 890964, 1701966, 2182619, 2656669, 3103217 and 26 more]; AMY1B [PMID 385176, 890964, 1701966, 2182619, 2656669, 3103217 and 26 more]; AMY1C [PMID 385176, 890964, 1701966, 2182619, 2656669, 3103217 and 26 more]; AMY2A [PMID 385176, 890964, 1701966, 2182619, 2656669, 3103217 and 26 more]; AMY2B [PMID 385176, 890964, 1701966, 2182619, 2656669, 3103217 and 26 more]; FASN [PMID 1701966, 2182619, 2656669, 3103217, 3109378, 3170580 and 24 more]; GANC [PMID 1701966, 2182619, 2656669, 3103217, 3170580, 3399500 and 25 more]; GBA1 [PMID 1701966, 2182619, 2656669, 3103217, 3170580, 3399500 and 24 more]; LCT [PMID 1701966, 1756912, 1918382, 2182619, 2656669, 3103217 and 55 more]; LYZL1 [PMID 385176, 890964, 1701966, 2182619, 2656669, 3103217 and 26 more]; MGAM [PMID 1560017, 1701966, 1756912, 1918382, 2182619, 2656669 and 52 more]; PGGHG [PMID 1701966, 2182619, 2656669, 3103217, 3170580, 3399500 and 23 more]; PYGB [PMID 1701966, 2182619, 2656669, 3103217, 3170580, 3346228 and 24 more]; PYGL [PMID 1701966, 2182619, 2656669, 3103217, 3170580, 3346228 and 24 more]; PYGM [PMID 1701966, 2182619, 2656669, 3103217, 3170580, 3346228 and 24 more]; SI [PMID 807575, 1560017, 1701966, 1756912, 1918382, 2182619 and 57 more]; SLC2A1 [PMID 1701966, 2182619, 2656669, 3103217, 3170580, 3399500 and 24 more]; SLC3A1 [PMID 1701966, 2182619, 2656669, 3103217, 3170580, 3399500 and 23 more]; SLC3A2 [PMID 1701966, 2182619, 2656669, 3103217, 3170580, 3399500 and 23 more]; SLC5A1 [PMID 1701966, 2182619, 2656669, 3103217, 3170580, 3399500 and 25 more]; SLC5A10 [PMID 1372904, 1415574, 1701966, 2182619, 2656669, 3103217 and 32 more]; SLC5A12 [PMID 1372904, 1415574, 1701966, 2182619, 2656669, 3103217 and 32 more]; SLC5A2 [PMID 1372904, 1415574, 1701966, 2182619, 2656669, 3103217 and 32 more].
SLC2A10 catalyses a step that follows the step catalysed by SLC5A3 [PMID 1372904, 1415574, 1701966, 2182619, 2656669, 3103217 and 32 more]; SLC5A9 [PMID 1372904, 1415574, 1701966, 2182619, 2656669, 3103217 and 33 more]; SLC7A9 [PMID 1701966, 2182619, 2656669, 3103217, 3170580, 3399500 and 23 more]; TREH [PMID 1697585, 1701966, 1756912, 1918382, 2182619, 2656669 and 55 more].
SLC2A10 catalyses a step that precedes the step catalysed by ACO1 [PMID 1701966, 2182619, 2656669, 3103217, 3170580, 3399500 and 27 more]; ACO2 [PMID 1701966, 2182619, 2656669, 3103217, 3170580, 3399500 and 27 more]; ACSL1 [PMID 1701966, 2182619, 2656669, 3103217, 3170580, 3399500 and 27 more]; ACSL3 [PMID 1701966, 2182619, 2656669, 3103217, 3170580, 3399500 and 27 more]; ACSL4 [PMID 1701966, 2182619, 2656669, 3103217, 3170580, 3399500 and 27 more]; ACSL5 [PMID 1701966, 2182619, 2656669, 3103217, 3170580, 3399500 and 27 more]; AKR1A1 [PMID 1701966, 2182619, 2656669, 3103217, 3170580, 3399500 and 26 more]; AKR1B1 [PMID 1420136, 1701966, 1756912, 1918382, 2112546, 2182619 and 55 more]; AKR7A2 [PMID 1701966, 2182619, 2656669, 3103217, 3170580, 3399500 and 25 more]; AMY1A [PMID 385176, 890964, 1701966, 2182619, 2656669, 3103217 and 26 more]; AMY1B [PMID 385176, 890964, 1701966, 2182619, 2656669, 3103217 and 26 more]; AMY1C [PMID 385176, 890964, 1701966, 2182619, 2656669, 3103217 and 26 more]; AMY2A [PMID 385176, 890964, 1701966, 2182619, 2656669, 3103217 and 26 more]; AMY2B [PMID 385176, 890964, 1701966, 2182619, 2656669, 3103217 and 26 more]; FASN [PMID 1701966, 2182619, 2656669, 3103217, 3109378, 3170580 and 24 more]; GALK1 [PMID 1701966, 2182619, 3103217, 3170580, 3399500, 3839598 and 13 more]; HK1 [PMID 1701966, 1756912, 1871135, 1918382, 2182619, 2656669 and 56 more]; HK2 [PMID 1701966, 1756912, 1871135, 1918382, 2182619, 2656669 and 54 more]; HK3 [PMID 1701966, 1756912, 1871135, 1918382, 2182619, 2656669 and 54 more]; HKDC1 [PMID 1701966, 1756912, 1871135, 1918382, 2182619, 2656669 and 54 more]; LYZL1 [PMID 385176, 890964, 1701966, 2182619, 2656669, 3103217 and 26 more]; SLC27A2 [PMID 1701966, 2182619, 2656669, 3103217, 3170580, 3399500 and 27 more]; SLC2A1 [PMID 1701966, 1756912, 1918382, 2182619, 2656669, 3103217 and 48 more]; SLC5A1 [PMID 1701966, 2182619, 2656669, 3103217, 3170580, 3399500 and 25 more]; SLC5A10 [PMID 1372904, 1415574, 1701966, 2182619, 2656669, 3103217 and 32 more].
SLC2A10 catalyses a step that precedes the step catalysed by SLC5A12 [PMID 1372904, 1415574, 1701966, 2182619, 2656669, 3103217 and 32 more]; SLC5A2 [PMID 1372904, 1415574, 1701966, 2182619, 2656669, 3103217 and 32 more]; SLC5A3 [PMID 1372904, 1415574, 1701966, 2182619, 2656669, 3103217 and 32 more]; SLC5A9 [PMID 1372904, 1415574, 1701966, 2182619, 2656669, 3103217 and 33 more].
SLC2A10 controls transport of the chemical D-galactopyranose [PMID 1701966, 2182619, 3103217, 3170580, 3399500, 3839598 and 12 more]; D-glucopyranose [PMID 1701966, 2182619, 2656669, 3103217, 3170580, 3399500 and 23 more].